Reaction: O2 + 2,3-Dihydroxybenzoate <-> 2 H2O + Oxidized donor (SABIO-RK)

Acinetobacter baumannii: laccase (EC 1.10.3.2), D0C997. Source: Multicopper oxidase of Acinetobacter baumannii: Assessing its role in metal homeostasis, stress management and virulence (PMID 32169492).
  O2 + 2,3-Dihydroxybenzoate => H2O + Oxidized donor; cofactor Cu2+; rate law Michaelis-Menten; recombinant; pH 7, 50 °C; concentration(Cu2+) 5e-05 M, Vmax 0.0009803 mol s^-1 g^-1, concentration(unknown compound) 0.4 mg/ml, kcat 70.56 s^-1, Km(2,3-Dihydroxybenzoate) 0.000885 M, kcat/Km(2,3-Dihydroxybenzoate) 8e+04 M^-1 s^-1
Desulfovibrio sp. A2: laccase (EC 1.10.3.2). Source: Desulfovibrio DA2_CueO is a novel multicopper oxidase with cuprous, ferrous and phenol oxidase activity (PMID 28749328).
  O2 + 2,3-Dihydroxybenzoate => H2O + Oxidized donor; cofactor Cu2+; rate law Michaelis-Menten; recombinant; pH 7, 30 °C; kcat 0.03833 ± 0.006667 s^-1, concentration(Cu2+) 5e-05 M, concentration(unknown compound) 0.02 mg/ml
Escherichia coli: laccase (EC 1.10.3.2), cueO (P36649). Source: Oxidation of phenolate siderophores by the multicopper oxidase encoded by the Escherichia coli yacK gene (PMID 11466290).
  2,3-Dihydroxybenzoate + O2 => Oxidized donor + H2O; cofactor Cu2+; recombinant; pH 5, 40 °C; Vmax 6.333e-05 mol s^-1 g^-1, Km(2,3-Dihydroxybenzoate) 0.00029 M, concentration(2,3-Dihydroxybenzoate) 0.00012 to 0.0019 M, concentration(Cu2+) 0.001 M
Rhodobacter capsulatus: laccase (EC 1.10.3.2), O68054. Source: The multicopper oxidase CutO confers copper tolerance to Rhodobacter capsulatus (PMID 16487321).
  2,3-Dihydroxybenzoate + O2 => Oxidized donor + H2O; cofactor Cu2+; recombinant; pH 6.7, 25 °C; concentration(2,3-Dihydroxybenzoate) 0.0001 to 0.002 M, concentration(Cu2+) 0.001 M, concentration(unknown compound) 1e-06 M, Km(2,3-Dihydroxybenzoate) 0.00015 ± 1e-05 M